Oligopeptidase A (prlC, b3498, UniProt P27298)

Organism: Escherichia coli K-12 MG1655
EC: 3.4.24.70
General function: signal peptide processing
Specific function: May play a specific role in the degradation of signal peptides after they are released from precursor forms of secreted proteins. Can cleave N-acetyl-L-Ala(4).

Gene Ontology
Function: cytoplasm; DNA replication; metal ion binding; metalloendopeptidase activity; peptidase activity; signal peptide processing